PPARgamma-pERK complex
Mus musculus, CORUM

Coimmunoprecipitation of hippocampal extracts revealed that PPARgamma and activated, phosphorylated ERK (pERK) associated in Tg2576 in vivo, and that PPARgamma agonism facilitated recruitment of PPARgamma to pERK during memory consolidation. The amount of PPARgamma recruited to pERK correlated with the cognitive reserve in humans with AD and in Tg2576. The finding that PPARgamma association with pERK in vivo was increased in RSG-treated Tg2576 mice only during memory consolidation suggests a dynamic ligand-dependent (RSG) mechanism for recruitment of pERK and other signaling partners (e.g. MEK and p90RSK).

Synonyms: Pparg-Mapk1 complex
Functions: peroxisome proliferator activated receptor signaling pathway; regulation of ERK1 and ERK2 cascade
Disease: PPARgamma recruitment to active ERK during memory consolidation is required for Alzheimer disease-related cognitive enhancement.
Cell line: hippocampal cells
Purification: coimmunoprecipitation
Reference: PMID 24623782

Subunits (2):
- Mapk1 (mitogen-activated protein kinase 1): Mitogen-activated protein kinase 1
- Pparg (peroxisome proliferator activated receptor gamma): Peroxisome proliferator-activated receptor gamma
